Pathway figure: Increased Renal Methylglyoxal Formation with Down-Regulation of PGC-1Alpha-FBPase Pathway in Cystathionine Gamma-Lyase Knockout Mice
Paper: Increased Renal Methylglyoxal Formation with Down-Regulation of PGC-1α-FBPase Pathway in Cystathionine γ-Lyase Knockout Mice. Ashley A. Untereiner, et al. PLoS One. 2011;6(12):e29592. PMC3245291, F8

Caption: Panel A: Gluconeogenesis with normal level of endogenous H2S. Panel B: Gluconeogenesis with lower level of endogenous H2S. AGEs: advanced glycation endproducts; DHAP: dihydroxyacetone phosphate; F-1,6-P: fructose-1,6-phosphate; F-6-P: fructose-6-phosphate; FBPase: fructose-1,6-bisphosphatase; G-6-P: glucose-6-phosphate; GA3P: glyceraldehyde 3-phosphate; H2S: hydrogen sulfide; MG: methylglyoxal; PGC-1α: peroxisome proliferator-activated receptor-γ coactivator-1α.
